EC 1.1.1.392: 3alpha-hydroxycholanate dehydrogenase (NADP(+))

Other names: alpha-hydroxy-cholanate dehydrogenase
Class: Oxidoreductases (EC 1.-.-.-) > Acting on the CH-OH group of donors (EC 1.1.-.-) > With NAD(+) or NADP(+) as acceptor (EC 1.1.1.-)
Reaction catalysed:
- lithocholate + NADP(+) = 3-oxo-5beta-cholan-24-oate + NADPH + H(+)
Rhea reactions: lithocholate + NADP(+) = 3-oxo-5beta-cholan-24-oate + NADPH + H(+) (RHEA:47496)
Comments:
- This bacterial enzyme is involved in the modification of secondary bile acids to form 3beta-bile acids (also known as iso-bile acids) via a 3-oxo intermediate.
- The enzyme catalyzes a reversible reaction in vitro.
- Also acts on related bile acids. cf. EC 1.1.1.52.

Swiss-Prot proteins (1 in 1 organisms):
- Mediterraneibacter gnavus (strain ATCC 29149 / DSM 114966 / JCM 6515 / VPI C7-9) (Ruminococcus gnavus): baiA (A7B3K3)
